Possible Homo sapiens genes, matched automatically to the figure's text: NOTCH1, NOTCH4, NOTCH3, HEY, GNA11, RHOA, GNAS, AXIN1, APC, GSK3B, CTNNB1, LRP5, LRP6, MYC

Caption: WNT, angiogenesis, and NOTCH signaling pathways in cancer, pointing out the appendiceal cancer types in which GNAS, RHOA, NOTCH1, NOTCH4, and APC genes are mutated (adapted from KEGG Pathways, 2020 [14])
Paper: Landscape of Genetic Mutations in Appendiceal Cancers. Marian Constantin, et al. Cancers (Basel). 2023 Jul;15(14). PMC10377024, F7
Pathway figure: Landscape of Genetic Mutations in Appendiceal Cancers
